microRNA: hsa-miR-144-3p
Species: Homo sapiens
Database: miRTarBase
Content: experimentally tested microRNA to target interactions; genes are those of the organism named

Repressed targets with strong evidence (34):
- NFE2L2 (NFE2 like bZIP transcription factor 2): Luciferase reporter assay (site uuauuuauacuguucuuau, auaaauacuguaugg); Luciferase reporter assay, qRT-PCR, Western blot (site AUACUGUU); PMID 23236440, 27508019
- ONECUT2 (one cut homeobox 2): Luciferase reporter assay, Western blotting, qRT-PCR, Immunoprecipitaion (IP), Immunohistochemistry (IHC), Flow cytometry, RNA pull down assay (site UUUUCUAGCCUAAAAAUACUGUG); PMID 36178080
- FBXW7 (F-box and WD repeat domain containing 7): Luciferase reporter assay, Western blotting, qRT-PCR, ELISA (site UGUCCCAACCCUGUACUGUA); PMID 34094717
- TUG1 (taurine up-regulated 1): qRT-PCR, Western blot; PMID 27261864
- ZEB2 (zinc finger E-box binding homeobox 2): Luciferase reporter assay, qRT-PCR, Western blot (site AAUUUAUUAUUUCAUACUGUA, AAUUUAUUAUUUCUAUGACAU); PMID 27785072
- PTEN (phosphatase and tensin homolog): Immunoprecipitaion, Luciferase reporter assay, qRT-PCR, Western blot (site GUUUACCUUUAAAUACUGUU); Immunoprecipitaion, Luciferase reporter assay, qRT-PCR, Western blot (site CUCGUUUACCUUUAAAUACUGUU); PMID 23125220, 33116843
- NOTCH1 (notch receptor 1): Luciferase reporter assay (site uuUAUUUAUAUGUACUGUu); Luciferase reporter assay, Microarray, qRT-PCR, Western blot (site uuUAUUUAUAUGUACUGUu); Luciferase reporter assay, Microarray, qRT-PCR, Western blot; PMID 21285251, 21929751, 33917330
- ADAMTS1 (ADAM metallopeptidase with thrombospondin type 1 motif 1): Luciferase reporter assay, qRT-PCR, Western blot; PMID 25151965
- OPRK1 (opioid receptor kappa 1): Luciferase reporter assay, Western blotting, Microarray, qRT-PCR (site GAUGUGUAAACCUGGAUACUGUA//UAUUGUUUAUAUAUUAUACUGUU); PMID 37455648
- NR3C1 (nuclear receptor subfamily 3 group C member 1): PAR-CLIP, luciferasereporterassay, qrt-pcr (site GGACAAAUCUAUAUUAUACUGUG); PMID 32835083
- ZEB1 (zinc finger E-box binding homeobox 1): Luciferase reporter assay, qRT-PCR, Western blot (site ACAGUGUAGUGUAUAAUACUGUA, ACAGUGUAGUGUAUAUAUGACAU); PMID 27785072
- FGG (fibrinogen gamma chain): ELISA, Flow, Luciferase reporter assay; PMID 20570858
- MAP3K8 (mitogen-activated protein kinase kinase kinase 8): Luciferase reporter assay, qRT-PCR, Western blot (site AUUAAAAUAGCAUACUGUG, AUUAAAAUAGCAUCTUGAG); PMID 27717821
- MET (MET proto-oncogene, receptor tyrosine kinase): ChIP-seq, Luciferase reporter assay, Microarray, qRT-PCR, Western blot (site GAAUUUUGUGCUUGCUACUGUAU, GAAUUUUGUGCUUGCUACCACAU); Luciferase reporter assay, qRT-PCR, Western blot (site GAAUUUUGUGCUUGCUACUGUAU); PMID 25927670, 26250785
- XIST (X inactive specific transcript): Luciferase reporter assay, qRT-PCR, Western blot; PMID 28059474
- MTOR (mechanistic target of rapamycin kinase): Luciferase reporter assay (site gcucagaaaacagaaauauguc, guaaaugaaaagaacuacuguau); Immunofluorescence, Western blot (site ATGAAAAGAACTACTGTAT, CAGAAAACAGAAATACTGTC); Luciferase reporter assay, qRT-PCR, Western blot (site GUAAAUGAAAAGAACUACUGUAU); Luciferase reporter assay, Immunofluorescence, Western blot, rna-seq; Luciferase reporter assay, Western blotting, qRT-PCR, Immunoprecipitaion (IP) (site AAAUGAAAAGAACUACUGUA//UCAGAAAACAGAAAUACUGU); PMID 22983984, 26687302, 27072960, 32751854, 38225540
- ETS1 (ETS proto-oncogene 1, transcription factor): Luciferase reporter assay (site CUGGAGAGUUUUUUAUAUACUGUAGCCUG, CUGGAGAGUUUUUUAUAUACCUCAGCCUG); PMID 26826553
- TGFB1 (transforming growth factor beta 1): Luciferase reporter assay, qRT-PCR; Luciferase reporter assay, qRT-PCR, westernblotting, microarray; PMID 21991303, 33917330
- BCL6 (BCL6 transcription repressor): Luciferase reporter assay, Western blotting, Immunohistochemistry (IHC), qRT-PCR, Flow cytometry; PMID 32206063
- SMAD4 (SMAD family member 4): Luciferase reporter assay (site ucauguaguagauaugacau, ucuauguuaaauacugug); PMID 26918315
- CFTR (CF transmembrane conductance regulator): Immunoblot, Immunohistochemistry, Luciferase reporter assay, qRT-PCR (site uauuuauuacuguaagaaaauauucacuugu); PMID 23226399
- IRS1 (insulin receptor substrate 1): Luciferase reporter assay, qRT-PCR, Western blot; PMID 27069535
- PBX3 (PBX homeobox 3): Immunofluorescence, Luciferase reporter assay, qRT-PCR, Western blot; PMID 28111340
- FOXO1 (forkhead box O1): Luciferase reporter assay, Western blotting, Flow cytometry (site UAUACUCUUUUUGUAAUACUGUG); Luciferase reporter assay, Western blotting, qRT-PCR, Immunofluorescence (site ATAUTGT); PMID 37272921, 38165707
- PTGS2 (prostaglandin-endoperoxide synthase 2): Luciferase reporter assay, qRT-PCR, Western blot (site ACUGACAUUUAAUGGUACUGUAU, ACUGACAUUUAAUGGUACAGAAU); PMID 26959737
- ADAMTS5 (ADAM metallopeptidase with thrombospondin type 1 motif 5): Luciferase reporter assay, Western blotting, qRT-PCR (site aaTAGAAGAAC); PMID 32700984
- BCL2L11 (BCL2 like 11): Luciferase reporter assay, qRT-PCR (site NOT GIVEN); PMID 37819813
- APP (amyloid beta precursor protein): Luciferase reporter assay, qRT-PCR (site augACUGCAU--UUUACUGUa); PMID 27329039
- EZH2 (enhancer of zeste 2 polycomb repressive complex 2 subunit): ChIP-seq, Luciferase reporter assay, qRT-PCR, Western blot (site UCUGAAUUUGCAAAGUACUGUAA); ChIP-seq, Luciferase reporter assay, qRT-PCR, Western blot, microarray; ChIP-seq, Luciferase reporter assay, qRT-PCR, Western blot, microarray (site UCUGAAUUUGCAAAGUACUGUAA); PMID 23815091, 33591945, 33804111, 33233721
- PLAG1 (PLAG1 zinc finger): Luciferase reporter assay; PMID 19347935
- TTN (titin): Luciferase reporter assay, qRT-PCR, Western blot (site GCUAGUGACAUGUACAUACUGUA); PMID 24453045
- KIF14 (kinesin family member 14): Luciferase reporter assay, qRT-PCR, in vitro cullelar assays (site AAACACAUUGUGAUACUGUA//ACAAAGAAUUAUAUACUGUU); PMID 38033864
- ADAM10 (ADAM metallopeptidase domain 10): Luciferase reporter assay, Microarray, qRT-PCR, Western blotting; PMID 32512881
- CLK3 (CDC like kinase 3): Luciferase reporter assay, Western blotting, Immunohistochemistry (IHC); PMID 31807004

Tested and not found to be a functional target (3):
- ZFX (zinc finger protein X-linked): Luciferase reporter assay, Microarray, qRT-PCR, Western blot; PMID 22955854
- FGA (fibrinogen alpha chain): Luciferase reporter assay; PMID 20570858
- FGB (fibrinogen beta chain): Luciferase reporter assay; PMID 20570858

Weak evidence from HITS-CLIP, PMID 19536157 (2):
KCNQ5, TEX9

Weak evidence from HITS-CLIP, PMID 21572407 (3):
- DYNC2LI1 (dynein cytoplasmic 2 light intermediate chain 1)
- GPR50 (G protein-coupled receptor 50)
- TSPAN6 (tetraspanin 6)

Weak evidence from HITS-CLIP, PMID 23313552 (6):
H3C2, MLEC, PANK1, CNEP1R1, ZBTB7A, DENND5B

Weak evidence from HITS-CLIP, PMID 23824327 (1):
WNT7A

Weak evidence from HITS-CLIP, PMID 24906430 (1):
TSC22D2

Weak evidence from HITS-CLIP, PMID 27418678 (2):
- LANCL3 (LanC like family member 3)
- MCM8 (minichromosome maintenance 8 homologous recombination repair factor)

Weak evidence from PAR-CLIP, HITS-CLIP, PMID 21572407 (1):
ACSL4

Weak evidence from PAR-CLIP, PMID 20371350 (32):
- AGO4 (argonaute RISC component 4)
- ARID1A (AT-rich interaction domain 1A)
- ATF7IP (activating transcription factor 7 interacting protein)
- CADM1 (cell adhesion molecule 1)
- CHORDC1 (cysteine and histidine rich domain containing 1)
- CMTM6 (CKLF like MARVEL transmembrane domain containing 6)
- DIPK1A (divergent protein kinase domain 1A)
- EIF2S3 (eukaryotic translation initiation factor 2 subunit gamma)
- ERCC8 (ERCC excision repair 8, CSA ubiquitin ligase complex subunit)
- HNRNPAB (heterogeneous nuclear ribonucleoprotein A/B)
- HSPA13 (heat shock protein family A (Hsp70) member 13)
- HSPE1-MOB4 (HSPE1-MOB4 readthrough)
- LRRC1 (leucine rich repeat containing 1)
- LZIC (leucine zipper and CTNNBIP1 domain containing)
- MBNL1 (muscleblind like splicing regulator 1)
- MOB4 (MOB family member 4, phocein)
- PCCB (propionyl-CoA carboxylase subunit beta)
- PHF3 (PHD finger protein 3)
- POU2F1 (POU class 2 homeobox 1)
- PPP2R2A (protein phosphatase 2 regulatory subunit Balpha)
- RREB1 (ras responsive element binding protein 1)
- SIX4 (SIX homeobox 4)
- SKIC3 (SKI3 subunit of superkiller complex)
- SMARCA5 (SNF2 related chromatin remodeling ATPase 5)
- SPAG1 (sperm associated antigen 1)
- UBN2 (ubinuclein 2)
- USP25 (ubiquitin specific peptidase 25)
- WNK1 (WNK lysine deficient protein kinase 1)
- ZNF207 (zinc finger protein 207)
- ZNF284 (zinc finger protein 284)
- ZNF350 (zinc finger protein 350)
- ZNF749 (zinc finger protein 749)

Weak evidence from PAR-CLIP, PMID 21572407 (31):
- BICD2 (BICD cargo adaptor 2)
- TMEM192 (transmembrane protein 192)
- INO80D (INO80 complex subunit D)
- PLEKHA3 (pleckstrin homology domain containing A3)
- PURB (purine rich element binding protein B)
- MAML3 (mastermind like transcriptional coactivator 3)
- CCNK (cyclin K)
- TNRC18P2 (trinucleotide repeat containing 18 pseudogene 2)
- JCAD (junctional cadherin 5 associated)
- TFAP4 (transcription factor AP-4)
- SLC7A2 (solute carrier family 7 member 2)
- TGFBR3 (transforming growth factor beta receptor 3)
- PLS1 (plastin 1)
- RAB39B (RAB39B, member RAS oncogene family)
- RPL7L1 (ribosomal protein L7 like 1)
- STAMBP (STAM binding protein)
- EIF5A2 (eukaryotic translation initiation factor 5A2)
- ATXN1L (ataxin 1 like)
- TMTC3 (transmembrane O-mannosyltransferase targeting cadherins 3)
- GOLGA7 (golgin A7)
- ATXN1 (ataxin 1)
- MORC3 (MORC family CW-type zinc finger 3)
- NAA30 (N-alpha-acetyltransferase 30, NatC catalytic subunit)
- DCUN1D1 (defective in cullin neddylation 1 domain containing 1)
- ZFP36L2 (ZFP36 like 2 zinc finger CCCH-type)
- SAMD12 (sterile alpha motif domain containing 12)
- DIDO1 (death inducer-obliterator 1)
- LIFR (LIF receptor subunit alpha)
- SLC39A6 (solute carrier family 39 member 6)
- NT5C3A (5'-nucleotidase, cytosolic IIIA)
- RAP2C (RAP2C, member of RAS oncogene family)

Weak evidence from PAR-CLIP, PMID 22012620 (7):
- DCAF12L2 (DDB1 and CUL4 associated factor 12 like 2)
- FGF2 (fibroblast growth factor 2)
- LEFTY1 (left-right determination factor 1)
- MYCN (MYCN proto-oncogene, bHLH transcription factor)
- NANOGNB (NANOG neighbor homeobox)
- RORA (RAR related orphan receptor A)
- ZNF827 (zinc finger protein 827)

Weak evidence from PAR-CLIP, PMID 22100165 (4):
ANKRD12, MLANA, SEMA5A, ZNF480

Weak evidence from PAR-CLIP, PMID 22291592 (3):
- CBLL2 (Cbl proto-oncogene like 2)
- DNAJC28 (DnaJ heat shock protein family (Hsp40) member C28)
- ZBTB20 (zinc finger and BTB domain containing 20)

Weak evidence from PAR-CLIP, PMID 23446348 (19):
ARID1B, CLIC4, FKBP14, GRIK3, HOXA10, IKBKE-AS1, IL20RB, LCOR, LSM14A, MFSD6, MYO5A, PEX5L, PPP6C, RNF111, TBX18, TMBIM6, UBE2A, YOD1, ZCCHC2

Weak evidence from PAR-CLIP, PMID 23592263 (52):
AKIRIN1 ANKRD11 AP1G1 APPBP2 ARAP2 ARL5B BCL2L2-PABPN1 BEX3 BZW1 CCT2 CERK CHAC1 COASY COX10 CPS1 DAB2 ELL2 FAM217B FNDC3A HNRNPF ITSN2 JMY KPNA2 LMNB2 LYSMD3
MAP3K4 MCL1 MKLN1 MMS22L NACC1 NDUFC2-KCTD14 NLN NR2F2 NUS1 OXR1 PABPN1 PPIC PTP4A1 RAC1 RBM8A SFXN4 SGPL1 SLC35F5 STX16 TAOK1 TMED5 TNPO1 TOR1AIP2 WDCP WRN
ZC3H11A ZNF800

Weak evidence from PAR-CLIP, PMID 24398324 (8):
NEURL1B, BTG2, FZD6, SPATA2, TSPYL1, PABIR2, SLC46A3, GNG12

Weak evidence from PAR-CLIP, PMID 26701625 (8):
CHP1, DCBLD2, EHD2, HNRNPU, MSN, NPM1, PGAM1, TRIB1

Weak evidence from PAR-CLIP, PMID 27292025 (2):
- TAF13 (TATA-box binding protein associated factor 13)
- B3GALNT2 (beta-1,3-N-acetylgalactosaminyltransferase 2)

Weak evidence from RNA-seq, PMID 33804111 (1):
- HGF (hepatocyte growth factor)
